Regulon: nadR regulon
Species: Escherichia coli K-12 MG1655
Database: CoryneRegNet 7
Regulator gene: b4390, DNA-binding transcriptional repressor/NMN adenylyltransferase NadR

Repressed targets (4):
Operon starting at b0750
  - nadA (b0750), quinolinate synthase: experimental (RegulonDB)
  - pnuC (b0751), nicotinamide riboside transporter: experimental (RegulonDB)
- pncB (b0931), nicotinate phosphoribosyltransferase: experimental (RegulonDB)
- nadB (b2574), L-aspartate oxidase: experimental (RegulonDB)
